Lig1: innate immunity interactions
Curated in InnateDB. Organism: Mus musculus.

- Eed interacts with Lig1 (physical association). coimmunoprecipitation, stem cell, embryo, PMID 24457600; affinity chromatography technology, PMID 24457600